E3 ubiquitin ligase: FBXO15 (F-box protein 15)
Species: Homo sapiens
Database: UbiBrowser, known E3 ligase substrates
Description: E3 family: F-box

Substrates (2):
- ABCB1 (ATP binding cassette subfamily B member 1): PMID 24658274
- CRLS1 (cardiolipin synthase 1): E3 ligase subunit Fbxo15 and PINK1 kinase regulate cardiolipin synthase 1 stability and mitochondrial function in pneumonia.; PMID 24703837
